Inflammatory microenvironment provokes metaplasia in Barrett’s esophagus by several mechanisms
Cdx genes, inflammation, and the pathogenesis of intestinal metaplasia. Doug B. Stairs, et al. Prog Mol Biol Transl Sci. 2010;96:231-270. PMC6005371, Figure 7

Inflammatory microenvironment provokes metaplasia in Barrett’s esophagus by several mechanisms. Gastric acid and bile acid reflux in GERD injures the esophageal epithelium, inducing an inflammatory response. Cytokines expressed by both injured epithelial cells and infiltrating inflammatory cells contribute to metaplasia in a number of ways. 1. Induce cell proliferation and inhibit the tumor-suppressor apoptosis pathways in injured and damaged epithelial cells. 2. Proinflammatory cytokines stimulate ROS and eicosanoid production by phagocytic and non-phagocytic cells (including epithelial cells), increasing oxidative stresses and DNA mutagenesis. 3. Cytokines and chemokines are chemotactic and provoke inflammatory cell migration into the involved tissue. Moreover, cytokines influence the differentiation and activity of dendritic, macrophage, lymphocytic, and NK cells. 4. Cytokines signal to endothelial cells and stimulate angiogenesis. Within the epithelial cells, the combination of ROS damage, alterations in DNA methylation patterns, and activation of the NFKB signaling pathway (p50 subunit is especially important) by cytokines and the acid/bile refluxate contribute to activation of targets genes that further amplify the inflammation and ROS (Cox-2) and promote intestinal differentiation (Cdx2).

Possible Homo sapiens genes, matched automatically to the figure's text: RELA, NFKB2, CXCL6, IL17A, IL6, NFKB1, CDX2, REL, RELB, TNF, BCL2L10
